Target: ZNF711
Organism: Homo sapiens
Identifier: Q9Y462
Protein name: Zinc finger protein 711

Regulation collected from pathway and interaction resources:
1. ATM (Serine-protein kinase ATM) acts on ZNF711 [SPIKE; PMID 17525332]
2. Binding partners, no direction known: PHF8 [HINT, IntAct, Lit-BM-17; PMID 20346720, 34356104]

Intercellular roles and location: intracellular